Proposed biosynthetic pathways of AsA in higher plants
Ascorbic Acid Metabolism in Pea Seedlings. A Comparison of d-Glucosone, l-Sorbosone, and l-Galactono-1,4-Lactone as Ascorbate Precursors. Jane E. Pallanca, et al. Plant Physiol. 1999 Jun;120(2):453-462. PMC59283, F1

Proposed biosynthetic pathways of AsA in higher plants. Reactions and intermediates of the inversion pathway via d-GalUA and the osone pathway, for which there is no strong supporting evidence, are shown with dashed lines and italics, respectively. The other intermediates constitute the recently proposed biosynthetic pathway via d-Man and l-Gal (). 1, Hexose phosphate isomerase; 2, phosphomannose isomerase; 3, phosphomannose mutase; 4, GDP-Man pyrophosphorylase; 5, GDP-Man-3,5-epimerase; 6, l-Gal dehydrogenase; 7, l-sorbosone dehydrogenase; and 8, l-GAL dehydrogenase. d-Glucosone could also be incorporated into AsA after reduction to Fru or Man.

Automatic matches of the figure's words to Homo sapiens gene names (unchecked): NT5C2
